One subsystem of iAM_Pv461, a genome-scale metabolic model of Plasmodium vivax Sal-1: 1 reaction.
The model file names no subsystems; reactions are grouped by the subsystem or pathway that their identifiers have in BiGG, VMH, KEGG or MetaCyc, so a group may be only a fragment of its pathway.

1. Incorporation of asn-L residue into a protein
   L-Asparagine → Asn X Ser FSLASH Thr l + H2O  (cytosol)

Subsystem: Protein synthesis